5alpha-androst-1-ene-3,17-dione (cpd37447) in ModelSEED biochemistry

formula C19H26O2, charge 0; SMILES C[C@]12C=CC(=O)C[C@@H]1CC[C@@H]1[C@@H]2CC[C@]2(C)C(=O)CC[C@@H]12; InChIKey WJIQCDPCDVWDDE-WZNAKSSCSA-N

Synonyms: 1-Androstenedione; 1-androstenedione; Delta(1)-androstene-3,17-dione; androsta-1-ene-3,17-dione; delta1-5alpha-Androstene-3,17-dione

MetaCyc CPD-23354; ChEBI 133930

Formed in:
- Androstanedione + Sulfur-Acceptors <=> 2 H+ + Donor-H2 + 5alpha-androst-1-ene-3,17-dione (rxn53064)
- 1-hydroxy-5alpha-androstan-3,17-dione => H2O + 5alpha-androst-1-ene-3,17-dione (rxn55969)
- 17beta-Hydroxy-5alpha-androst-1-en-3-one + Acceptor <=> Donor-H2 + 5alpha-androst-1-ene-3,17-dione (rxn59378)
Consumed in:
- Sulfur-Acceptors + 5alpha-androst-1-ene-3,17-dione <=> 2 H+ + Androsta-1,4-diene-3,17-dione + Donor-H2 (rxn53066)
- H2O + Sulfur-Acceptors + 5alpha-androst-1-ene-3,17-dione <=> 3 H+ + Donor-H2 + 5alpha-androstan-1,3,17-trione (rxn55966)
- H2O + Acceptor + 5alpha-androst-1-ene-3,17-dione <=> Donor-H2 + 5alpha-androstan-1,3,17-trione (rxn58514)
- Acceptor + 5alpha-androst-1-ene-3,17-dione <=> Androsta-1,4-diene-3,17-dione + Donor-H2 (rxn58904)